serine--tRNA ligase
Rhea reaction RHEA:42580 (part 2 of 3)

Enzyme classification: EC 6.1.1.11, serine--tRNA ligase
Equation: tRNA(Sec) + L-serine + ATP = L-seryl-tRNA(Sec) + AMP + diphosphate + H(+)
Left side:
- tRNA(Sec): GENERIC:10128; reactive part AMP 3'-end residue (CHEBI:78442)
- L-serine [L-serine zwitterion]: CHEBI:33384; formula C3H7NO3, charge 0; SMILES [NH3+][C@@H](CO)C(=O)[O-]
- ATP [ATP(4−)]: CHEBI:30616; formula C10H12N5O13P3, charge -4; SMILES Nc1ncnc2c1ncn2[C@@H]1O[C@H](COP(=O)([O-])OP(=O)([O-])OP(=O)([O-])[O-])[C@@H](O)[C@H]1O
Right side:
- L-seryl-tRNA(Sec): GENERIC:9742; reactive part 3'-(L-seryl)adenylyl group (CHEBI:78533)
- AMP [adenosine 5'-monophosphate(2−)]: CHEBI:456215; formula C10H12N5O7P, charge -2; SMILES Nc1ncnc2c1ncn2[C@@H]1O[C@H](COP(=O)([O-])[O-])[C@@H](O)[C@H]1O
- diphosphate [diphosphate(3−)]: CHEBI:33019; formula HO7P2, charge -3; SMILES O=P([O-])([O-])OP(=O)([O-])O
- H(+) [hydron]: CHEBI:15378; formula H, charge 1; SMILES [H+]
Reaction SMILES (left to right): *P(=O)([O-])OC[C@H]1O[C@@H](N2C=NC3=C(N)N=CN=C32)[C@H](O)[C@@H]1O.[NH3+][C@@H](CO)C(=O)[O-].NC1=NC=NC2=C1N=CN2[C@@H]1O[C@H](COP(=O)([O-])OP(=O)([O-])OP(=O)([O-])[O-])[C@@H](O)[C@H]1O>>*P(=O)([O-])OC[C@H]1O[C@@H](N2C=NC3=C2N=CN=C3N)[C@H](O)[C@@H]1OC(=O)[C@@H](N)CO.NC1=NC=NC2=C1N=CN2[C@@H]1O[C@H](COP(=O)([O-])[O-])[C@@H](O)[C@H]1O.O=P([O-])([O-])OP(=O)([O-])O.[H+]
Status: approved, chemically balanced.
Gene Ontology function: GO:0004828 serine-tRNA ligase activity
Cross-references: EcoCyc RXN0-2161; MetaCyc RXN0-2161; KEGG R08218

- Escherichia coli O7:K1 (strain IAI39 / ExPEC): serS, Serine--tRNA ligase (B7NM82; by sequence model)
- Escherichia coli O8 (strain IAI1): serS, Serine--tRNA ligase (B7M821; by sequence model)
- Escherichia coli O81 (strain ED1a): serS, Serine--tRNA ligase (B7MRV6; by sequence model)
- Escherichia coli O9:H4 (strain HS): serS, Serine--tRNA ligase (A7ZYJ7; by sequence model)
- Escherichia fergusonii (strain ATCC 35469 / DSM 13698 / CCUG 18766 / IAM 14443 / JCM 21226 / LMG 7866 / NBRC 102419 / NCTC 12128 / CDC 0568-73): serS, Serine--tRNA ligase (B7LN61; by sequence model)
- Exiguobacterium artemiae (strain DSM 17290 / CCUG 55495 / CIP 109462 / JCM 13490 / 255-15) (Exiguobacterium sibiricum): serS, Serine--tRNA ligase (B1YGC4; by sequence model)
- Exiguobacterium sp. (strain ATCC BAA-1283 / AT1b): serS, Serine--tRNA ligase (C4KZX8; by sequence model)
- Fervidobacterium nodosum (strain ATCC 35602 / DSM 5306 / Rt17-B1): serS, Serine--tRNA ligase (A7HN78; by sequence model)
- Finegoldia magna (strain ATCC 29328 / DSM 20472 / WAL 2508) (Peptostreptococcus magnus): serS, Serine--tRNA ligase (B0RZY8; by sequence model)
- Francisella philomiragia subsp. philomiragia (strain ATCC 25017 / CCUG 19701 / FSC 153 / O#319-036): serS, Serine--tRNA ligase (B0TYM9; by sequence model)
- Francisella tularensis subsp. holarctica (strain FTNF002-00 / FTA): serS, Serine--tRNA ligase (A7NDJ8; by sequence model)
- Francisella tularensis subsp. holarctica (strain LVS): serS, Serine--tRNA ligase (Q2A2B0; by sequence model)
- Francisella tularensis subsp. holarctica (strain OSU18): serS, Serine--tRNA ligase (Q0BKX7; by sequence model)
- Francisella tularensis subsp. mediasiatica (strain FSC147): serS, Serine--tRNA ligase (B2SDH2; by sequence model)
- Francisella tularensis subsp. novicida (strain ATCC 15482 / CCUG 33449 / U112): serS, Serine--tRNA ligase (A0Q5M5; by sequence model)
- Francisella tularensis subsp. tularensis (strain FSC 198): serS, Serine--tRNA ligase (Q14GR3; by sequence model)
- Francisella tularensis subsp. tularensis (strain SCHU S4 / Schu 4): serS, Serine--tRNA ligase (Q5NFB0; by sequence model)
- Francisella tularensis subsp. tularensis (strain WY96-3418): serS, Serine--tRNA ligase (A4IZ69; by sequence model)
- Fusobacterium nucleatum subsp. nucleatum (strain ATCC 25586 / DSM 15643 / BCRC 10681 / CIP 101130 / JCM 8532 / KCTC 2640 / LMG 13131 / VPI 4355): serS, Serine--tRNA ligase (Q8RH11; by sequence model)
- Gemmatimonas aurantiaca (strain DSM 14586 / JCM 11422 / NBRC 100505 / T-27): serS, Serine--tRNA ligase (C1A8M5; by sequence model)
- Geobacillus kaustophilus (strain HTA426): serS, Serine--tRNA ligase (Q5L3Y0; by sequence model)
- Geobacillus sp. (strain WCH70): serS, Serine--tRNA ligase (C5D340; by sequence model)
- Geobacillus thermodenitrificans (strain NG80-2): serS, Serine--tRNA ligase (A4IJ96; by sequence model)
- Geobacter metallireducens (strain ATCC 53774 / DSM 7210 / GS-15): serS, Serine--tRNA ligase (Q39PU1; by sequence model)
- Geobacter sp. (strain M21): serS, Serine--tRNA ligase (C6E7Z3; by sequence model)
- Geobacter sulfurreducens (strain ATCC 51573 / DSM 12127 / PCA): serS, Serine--tRNA ligase (Q74H55; by sequence model)
- Geotalea daltonii (strain DSM 22248 / JCM 15807 / FRC-32) (Geobacter daltonii): serS, Serine--tRNA ligase (B9M3Q9; by sequence model)
- Geotalea uraniireducens (strain Rf4) (Geobacter uraniireducens): serS, Serine--tRNA ligase (A5GD47; by sequence model)
- Gillisella ampelina (strain ATCC BAA-846 / DSM 112012 / S4) (Agrobacterium vitis): serS, Serine--tRNA ligase (B9JXD8; by sequence model)
- Glaesserella parasuis serovar 5 (strain SH0165) (Haemophilus parasuis): serS, Serine--tRNA ligase (B8F4Q5; by sequence model)
- Gloeobacter violaceus (strain ATCC 29082 / PCC 7421): serS, Serine--tRNA ligase (Q7NMP9; by sequence model)
- Gloeothece citriformis (strain PCC 7424) (Cyanothece sp. (strain PCC 7424)): serS, Serine--tRNA ligase (B7KCF5; by sequence model)
- Gluconacetobacter diazotrophicus (strain ATCC 49037 / DSM 5601 / CCUG 37298 / CIP 103539 / LMG 7603 / PAl5): serS, Serine--tRNA ligase (A9HLG2; by sequence model)
- Gluconobacter oxydans (strain 621H) (Gluconobacter suboxydans): serS, Serine--tRNA ligase (Q5FQ48; by sequence model)
- Granulibacter bethesdensis (strain ATCC BAA-1260 / CGDNIH1): serS, Serine--tRNA ligase (Q0BSQ2; by sequence model)
- Haemophilus ducreyi (strain 35000HP / ATCC 700724): serS, Serine--tRNA ligase (Q7VM65; by sequence model)
- Haemophilus influenzae (strain 86-028NP): serS, Serine--tRNA ligase (Q4QP70; by sequence model)
- Haemophilus influenzae (strain ATCC 51907 / DSM 11121 / KW20 / Rd): serS, Serine--tRNA ligase (P43833; by sequence model)
- Haemophilus influenzae (strain PittEE): serS, Serine--tRNA ligase (A5UB32; by sequence model)
- Haemophilus influenzae (strain PittGG): serS, Serine--tRNA ligase (A5UFR9; by sequence model)
- Hahella chejuensis (strain KCTC 2396): serS, Serine--tRNA ligase (Q2SJB8; by sequence model)
- Halalkalibacterium halodurans (strain ATCC BAA-125 / DSM 18197 / FERM 7344 / JCM 9153 / C-125) (Bacillus halodurans): serS, Serine--tRNA ligase (Q9KGN4; by sequence model)
- Haloarcula marismortui (strain ATCC 43049 / DSM 3752 / JCM 8966 / VKM B-1809) (Halobacterium marismortui): serS, Serine--tRNA ligase (P54221)
- Halobacterium salinarum (strain ATCC 29341 / DSM 671 / R1): serS, Serine--tRNA ligase (B0R6Z8; by sequence model)
- Halobacterium salinarum (strain ATCC 700922 / JCM 11081 / NRC-1) (Halobacterium halobium): serS, Serine--tRNA ligase (Q9HNJ8; by sequence model)
- Haloquadratum walsbyi (strain DSM 16790 / HBSQ001): serS, Serine--tRNA ligase (Q18FL9; by sequence model)
- Halorhodospira halophila (strain DSM 244 / SL1) (Ectothiorhodospira halophila (strain DSM 244 / SL1)): serS, Serine--tRNA ligase (A1WWU7; by sequence model)
- Halorubrum lacusprofundi (strain ATCC 49239 / DSM 5036 / JCM 8891 / ACAM 34): serS, Serine--tRNA ligase (B9LQZ7; by sequence model)
- Halothermothrix orenii (strain H 168 / OCM 544 / DSM 9562): serS, Serine--tRNA ligase (B8CZZ9; by sequence model)
- Hamiltonella defensa subsp. Acyrthosiphon pisum (strain 5AT): serS, Serine--tRNA ligase (C4K5T8; by sequence model)
- Helianthus annuus (Common sunflower): Serine--tRNA ligase (O81983)
- Helicobacter acinonychis (strain Sheeba): serS, Serine--tRNA ligase (Q17V90; by sequence model)
- Helicobacter hepaticus (strain ATCC 51449 / 3B1): serS, Serine--tRNA ligase (Q7VG34; by sequence model)
- Helicobacter pylori (strain ATCC 700392 / 26695) (Campylobacter pylori): serS, Serine--tRNA ligase (P56458; by sequence model)
- Helicobacter pylori (strain DSM 105292 / G27): serS, Serine--tRNA ligase (B5Z999; by sequence model)
- Helicobacter pylori (strain HPAG1): serS, Serine--tRNA ligase (Q1CRC2; by sequence model)
- Helicobacter pylori (strain J99 / ATCC 700824) (Campylobacter pylori J99): serS, Serine--tRNA ligase (Q9ZJD9; by sequence model)
- Helicobacter pylori (strain P12): serS, Serine--tRNA ligase (B6JNX8; by sequence model)
- Helicobacter pylori (strain Shi470): serS, Serine--tRNA ligase (B2UVM6; by sequence model)
- Heliobacterium modesticaldum (strain ATCC 51547 / Ice1): serS, Serine--tRNA ligase (B0TAQ9; by sequence model)
- Herminiimonas arsenicoxydans: serS, Serine--tRNA ligase (A4G3W7; by sequence model)
- Herpetosiphon aurantiacus (strain ATCC 23779 / DSM 785 / 114-95): serS, Serine--tRNA ligase (A9AY92; by sequence model)
- Histophilus somni (strain 129Pt) (Haemophilus somnus): serS, Serine--tRNA ligase (Q0I471; by sequence model)
- Histophilus somni (strain 2336) (Haemophilus somnus): serS, Serine--tRNA ligase (B0UUT7; by sequence model)
- Hydrogenobaculum sp. (strain Y04AAS1): serS, Serine--tRNA ligase (B4U7F1; by sequence model)
- Hydrogenovibrio crunogenus (strain DSM 25203 / XCL-2) (Thiomicrospira crunogena): serS, Serine--tRNA ligase (Q31HK9; by sequence model)
- Hyperthermus butylicus (strain DSM 5456 / JCM 9403 / PLM1-5): serS, Serine--tRNA ligase (A2BM70; by sequence model)
- Hyphomonas neptunium (strain ATCC 15444): serS, Serine--tRNA ligase (Q0C0W2; by sequence model)
- Idiomarina loihiensis (strain ATCC BAA-735 / DSM 15497 / L2-TR): serS, Serine--tRNA ligase (Q5R0B0; by sequence model)
- Ignicoccus hospitalis (strain KIN4/I / DSM 18386 / JCM 14125): serS, Serine--tRNA ligase (A8AB67; by sequence model)
- Jannaschia sp. (strain CCS1): serS, Serine--tRNA ligase (Q28TH5; by sequence model)
- Janthinobacterium sp. (strain Marseille) (Minibacterium massiliensis): serS, Serine--tRNA ligase (A6SX50; by sequence model)
- Klebsiella pneumoniae subsp. pneumoniae (strain ATCC 700721 / MGH 78578): serS, Serine--tRNA ligase (A6T6Z0; by sequence model)
- Klebsiella variicola (strain 342) (Klebsiella pneumoniae): serS, Serine--tRNA ligase (B5XY99; by sequence model)
- Kocuria rhizophila (strain ATCC 9341 / DSM 348 / NBRC 103217 / DC2201): serS, Serine--tRNA ligase (B2GGG9; by sequence model)
- Korarchaeum cryptofilum (strain OPF8): serS, Serine--tRNA ligase (B1L5G0; by sequence model)
- Kosmotoga olearia (strain ATCC BAA-1733 / DSM 21960 / TBF 19.5.1): serS, Serine--tRNA ligase (C5CGC3; by sequence model)
- Lacticaseibacillus casei (strain BL23) (Lactobacillus casei): serS, Serine--tRNA ligase (B3W8V7; by sequence model)
- Lacticaseibacillus paracasei (strain ATCC 334 / BCRC 17002 / CCUG 31169 / CIP 107868 / KCTC 3260 / NRRL B-441) (Lactobacillus paracasei): serS, Serine--tRNA ligase (Q037M7; by sequence model)
- Lactiplantibacillus plantarum (strain ATCC BAA-793 / NCIMB 8826 / WCFS1) (Lactobacillus plantarum): serS2, Serine--tRNA ligase 2 (Q88XZ7; by sequence model); serS1, Serine--tRNA ligase 1 (Q88Z60; by sequence model)
- Lactobacillus acidophilus (strain ATCC 700396 / NCK56 / N2 / NCFM): serS, Serine--tRNA ligase (Q5FIN5; by sequence model)
- Lactobacillus delbrueckii subsp. bulgaricus (strain ATCC 11842 / DSM 20081 / BCRC 10696 / JCM 1002 / NBRC 13953 / NCIMB 11778 / NCTC 12712 / WDCM 00102 / Lb 14): serS, Serine--tRNA ligase (Q1G8N2; by sequence model)
- Lactobacillus delbrueckii subsp. bulgaricus (strain ATCC BAA-365 / Lb-18): serS, Serine--tRNA ligase (Q048F6; by sequence model)
- Lactobacillus gasseri (strain ATCC 33323 / DSM 20243 / BCRC 14619 / CIP 102991 / JCM 1131 / KCTC 3163 / NCIMB 11718 / NCTC 13722 / AM63): serS, Serine--tRNA ligase (Q041F5; by sequence model)
- Lactobacillus helveticus (strain DPC 4571): serS, Serine--tRNA ligase (A8YWU9; by sequence model)
- Lactobacillus johnsonii (strain CNCM I-12250 / La1 / NCC 533): serS, Serine--tRNA ligase (Q74HZ5; by sequence model)
- Lactococcus lactis subsp. cremoris (strain MG1363): serS, Serine--tRNA ligase (A2RJ76; by sequence model)
- Lactococcus lactis subsp. cremoris (strain SK11): serS, Serine--tRNA ligase (Q02XG6; by sequence model)
- Lactococcus lactis subsp. lactis (strain IL1403) (Streptococcus lactis): serS, Serine--tRNA ligase (Q9CEX2; by sequence model)
- Laribacter hongkongensis (strain HLHK9): serS, Serine--tRNA ligase (C1DBY7; by sequence model)
- Latilactobacillus sakei subsp. sakei (strain 23K) (Lactobacillus sakei subsp. sakei): serS, Serine--tRNA ligase (Q38UM4; by sequence model)
- Legionella pneumophila (strain Corby): serS, Serine--tRNA ligase (A5IH84; by sequence model)
- Legionella pneumophila (strain Lens): serS, Serine--tRNA ligase (Q5WZ31; by sequence model)
- Legionella pneumophila (strain Paris): serS, Serine--tRNA ligase (Q5X7N0; by sequence model)
- Legionella pneumophila subsp. pneumophila (strain Philadelphia 1 / ATCC 33152 / DSM 7513): serS, Serine--tRNA ligase (Q5ZY59; by sequence model)
- Leifsonia xyli subsp. xyli (strain CTCB07): serS, Serine--tRNA ligase (Q6AH61; by sequence model)
- Leptospira biflexa serovar Patoc (strain Patoc 1 / ATCC 23582 / Paris): serS, Serine--tRNA ligase (B0SRZ1; by sequence model)
- Leptospira biflexa serovar Patoc (strain Patoc 1 / Ames): serS, Serine--tRNA ligase (B0S8Z4; by sequence model)
- Leptospira borgpetersenii serovar Hardjo-bovis (strain JB197): serS, Serine--tRNA ligase (Q04WE1; by sequence model)
- Leptospira borgpetersenii serovar Hardjo-bovis (strain L550): serS, Serine--tRNA ligase (Q04XA4; by sequence model)
- Leptospira interrogans serogroup Icterohaemorrhagiae serovar Lai (strain 56601): serS, Serine--tRNA ligase (Q8EY78; by sequence model)
- Leptospira interrogans serogroup Icterohaemorrhagiae serovar copenhageni (strain Fiocruz L1-130): serS, Serine--tRNA ligase (Q72LS1; by sequence model)
- Leptothrix cholodnii (strain ATCC 51168 / LMG 8142 / SP-6) (Leptothrix discophora (strain SP-6)): serS, Serine--tRNA ligase (B1Y0I6; by sequence model)
- Leuconostoc citreum (strain KM20): serS, Serine--tRNA ligase (B1MW28; by sequence model)
- Leuconostoc mesenteroides subsp. mesenteroides (strain ATCC 8293 / DSM 20343 / BCRC 11652 / CCM 1803 / JCM 6124 / NCDO 523 / NBRC 100496 / NCIMB 8023 / NCTC 12954 / NRRL B-1118 / 37Y): serS, Serine--tRNA ligase (Q03ZQ9; by sequence model)
- Levilactobacillus brevis (strain ATCC 367 / BCRC 12310 / CIP 105137 / JCM 1170 / LMG 11437 / NCIMB 947 / NCTC 947) (Lactobacillus brevis): serS, Serine--tRNA ligase (Q03PU5; by sequence model)
- Ligilactobacillus salivarius (strain UCC118) (Lactobacillus salivarius): serS, Serine--tRNA ligase (Q1WVB3; by sequence model)
- Limosilactobacillus fermentum (strain NBRC 3956 / LMG 18251) (Lactobacillus fermentum): serS, Serine--tRNA ligase (B2GF13; by sequence model)
- Limosilactobacillus reuteri (strain DSM 20016) (Lactobacillus reuteri): serS, Serine--tRNA ligase (A5VHP5; by sequence model)
- Limosilactobacillus reuteri subsp. reuteri (strain JCM 1112) (Lactobacillus reuteri): serS, Serine--tRNA ligase (B2G575; by sequence model)
- Listeria innocua serovar 6a (strain ATCC BAA-680 / CLIP 11262): serS, Serine--tRNA ligase (Q926Z9; by sequence model)
- Listeria monocytogenes serotype 4a (strain HCC23): serS, Serine--tRNA ligase (B8DD73; by sequence model)
- Listeria monocytogenes serotype 4b (strain CLIP80459): serS, Serine--tRNA ligase (C1L082; by sequence model)
- Listeria monocytogenes serotype 4b (strain F2365): serS, Serine--tRNA ligase (Q71W17; by sequence model)
- Listeria monocytogenes serovar 1/2a (strain ATCC BAA-679 / EGD-e): serS, Serine--tRNA ligase (Q8Y3T4; by sequence model)
- Listeria welshimeri serovar 6b (strain ATCC 35897 / DSM 20650 / CCUG 15529 / CIP 8149 / NCTC 11857 / SLCC 5334 / V8): serS, Serine--tRNA ligase (A0AM81; by sequence model)
- Lysinibacillus sphaericus (strain C3-41): serS, Serine--tRNA ligase (B1HS47; by sequence model)
- Macaca fascicularis (Crab-eating macaque) (Cynomolgus monkey): SARS1, Serine--tRNA ligase, cytoplasmic (Q4R4U9; by similarity)
- Macrococcoides caseolyticum (strain JCSC5402) (Macrococcus caseolyticus): serS, Serine--tRNA ligase (B9E909; by sequence model)
- Magnetococcus marinus (strain ATCC BAA-1437 / JCM 17883 / MC-1): serS, Serine--tRNA ligase (A0L6J8; by sequence model)
- Malacoplasma penetrans (strain HF-2) (Mycoplasma penetrans): serS, Serine--tRNA ligase (Q8EW01; by sequence model)
- Mannheimia succiniciproducens (strain KCTC 0769BP / MBEL55E): serS, Serine--tRNA ligase (Q65SK3; by sequence model)
- Maricaulis maris (strain MCS10) (Caulobacter maris): serS, Serine--tRNA ligase (Q0AND9; by sequence model)
- Maridesulfovibrio salexigens (strain ATCC 14822 / DSM 2638 / NCIMB 8403 / VKM B-1763) (Desulfovibrio salexigens): serS, Serine--tRNA ligase (C6BS43; by sequence model)
- Marinobacter nauticus (strain ATCC 700491 / DSM 11845 / VT8) (Marinobacter aquaeolei): serS, Serine--tRNA ligase (A1U0W2; by sequence model)
- Marinomonas sp. (strain MWYL1): serS, Serine--tRNA ligase (A6W0C9; by sequence model)
- Mesoplasma florum (strain ATCC 33453 / NBRC 100688 / NCTC 11704 / L1) (Acholeplasma florum): serS, Serine--tRNA ligase (Q6F2A0; by sequence model)
- Mesorhizobium japonicum (strain LMG 29417 / CECT 9101 / MAFF 303099) (Mesorhizobium loti (strain MAFF 303099)): serS, Serine--tRNA ligase (Q98LC8; by sequence model)
- Metallosphaera sedula (strain ATCC 51363 / DSM 5348 / JCM 9185 / NBRC 15509 / TH2): serS, Serine--tRNA ligase (A4YI40; by sequence model)
- Metamycoplasma arthritidis (strain 158L3-1) (Mycoplasma arthritidis): serS, Serine--tRNA ligase (B3PNG9; by sequence model)
- Methanocaldococcus jannaschii (strain ATCC 43067 / DSM 2661 / JAL-1 / JCM 10045 / NBRC 100440) (Methanococcus jannaschii): serS, Type-2 serine--tRNA ligase (Q58477)
- Methanocella arvoryzae (strain DSM 22066 / NBRC 105507 / MRE50): serS, Serine--tRNA ligase (Q0W8S5; by sequence model)
- Methanococcoides burtonii (strain DSM 6242 / NBRC 107633 / OCM 468 / ACE-M): serS, Type-2 serine--tRNA ligase (Q12TN5; by sequence model)
- Methanococcus aeolicus (strain ATCC BAA-1280 / DSM 17508 / OCM 812 / Nankai-3): serS, Type-2 serine--tRNA ligase (A6UX37)
- Methanococcus maripaludis (strain C5 / ATCC BAA-1333): serS, Type-2 serine--tRNA ligase (A4FXR4; by sequence model)
- Methanococcus maripaludis (strain C6 / ATCC BAA-1332): serS, Type-2 serine--tRNA ligase (A9AB64; by sequence model)
- Methanococcus maripaludis (strain C7 / ATCC BAA-1331): serS, Type-2 serine--tRNA ligase (A6VFH1; by sequence model)
- Methanococcus maripaludis (strain DSM 14266 / JCM 13030 / NBRC 101832 / S2 / LL): serS, Type-2 serine--tRNA ligase (O30520)
- Methanococcus vannielii (strain ATCC 35089 / DSM 1224 / JCM 13029 / OCM 148 / SB): serS, Type-2 serine--tRNA ligase (A6UN84; by sequence model)
- Methanocorpusculum labreanum (strain ATCC 43576 / DSM 4855 / Z): serS, Serine--tRNA ligase (A2SRC6; by sequence model)
- Methanoculleus marisnigri (strain ATCC 35101 / DSM 1498 / JR1): serS, Serine--tRNA ligase (A3CTP4; by sequence model)
- Methanopyrus kandleri (strain AV19 / DSM 6324 / JCM 9639 / NBRC 100938): serS, Type-2 serine--tRNA ligase (Q8TVD2; by sequence model)
- Methanoregula boonei (strain DSM 21154 / JCM 14090 / 6A8): serS, Serine--tRNA ligase (A7I890; by sequence model)
- Methanosarcina acetivorans (strain ATCC 35395 / DSM 2834 / JCM 12185 / C2A): serS, Serine--tRNA ligase (Q8TIU3; by sequence model)
- Methanosarcina barkeri (strain Fusaro / DSM 804): serS2, Type-2 serine--tRNA ligase (Q46AN5); serS1, Serine--tRNA ligase (Q46F20)
- Methanosarcina mazei (strain ATCC BAA-159 / DSM 3647 / Goe1 / Go1 / JCM 11833 / OCM 88) (Methanosarcina frisia): serS, Serine--tRNA ligase (Q8PYJ6; by sequence model)
- Methanosphaera stadtmanae (strain ATCC 43021 / DSM 3091 / JCM 11832 / MCB-3): serS, Serine--tRNA ligase (Q2NEU9; by sequence model)
- Methanospirillum hungatei JF-1 (strain ATCC 27890 / DSM 864 / NBRC 100397 / JF-1): serS, Serine--tRNA ligase (Q2FS27; by sequence model)
- Methanothermobacter thermautotrophicus (strain ATCC 29096 / DSM 1053 / JCM 10044 / NBRC 100330 / Delta H) (Methanobacterium thermoautotrophicum): serS, Type-2 serine--tRNA ligase (O27194)
- Methanothrix thermoacetophila (strain DSM 6194 / JCM 14653 / NBRC 101360 / PT) (Methanosaeta thermophila): serS, Type-2 serine--tRNA ligase (A0B5E9; by sequence model)
- Methylacidiphilum infernorum (isolate V4) (Methylokorus infernorum (strain V4)): serS, Serine--tRNA ligase (B3DX68; by sequence model)
- Methylibium petroleiphilum (strain ATCC BAA-1232 / LMG 22953 / PM1): serS, Serine--tRNA ligase (A2SJA7; by sequence model)
- Methylobacillus flagellatus (strain ATCC 51484 / DSM 6875 / VKM B-1610 / KT): serS, Serine--tRNA ligase (Q1H290; by sequence model)
- Methylobacterium nodulans (strain LMG 21967 / CNCM I-2342 / ORS 2060): serS, Serine--tRNA ligase (B8IN20; by sequence model)
- Methylobacterium sp. (strain 4-46): serS, Serine--tRNA ligase (B0UD12; by sequence model)
- Methylocella silvestris (strain DSM 15510 / CIP 108128 / LMG 27833 / NCIMB 13906 / BL2): serS, Serine--tRNA ligase (B8ELG9; by sequence model)
- Methylococcus capsulatus (strain ATCC 33009 / NCIMB 11132 / Bath): serS, Serine--tRNA ligase (Q606P5; by sequence model)
- Methylorubrum extorquens (strain CM4 / NCIMB 13688) (Methylobacterium extorquens): serS, Serine--tRNA ligase (B7KPY5; by sequence model)
- Methylorubrum extorquens (strain PA1) (Methylobacterium extorquens): serS, Serine--tRNA ligase (A9VY49; by sequence model)
- Methylorubrum populi (strain ATCC BAA-705 / NCIMB 13946 / BJ001) (Methylobacterium populi): serS, Serine--tRNA ligase (B1ZJ12; by sequence model)
- Micrococcus luteus (strain ATCC 4698 / DSM 20030 / JCM 1464 / CCM 169 / CCUG 5858 / IAM 1056 / NBRC 3333 / NCIMB 9278 / NCTC 2665 / VKM Ac-2230) (Micrococcus lysodeikticus): serS, Serine--tRNA ligase (C5C878; by sequence model)
- Microcystis aeruginosa (strain NIES-843 / IAM M-2473): serS, Serine--tRNA ligase (B0JTT9; by sequence model)
- Moorella thermoacetica (strain ATCC 39073 / JCM 9320): serS, Serine--tRNA ligase (Q2RMH8; by sequence model)
- Mus musculus (Mouse): Sars1, Serine--tRNA ligase, cytoplasmic (P26638; by similarity); Sars2, Serine--tRNA ligase, mitochondrial (Q9JJL8; by similarity)
- Mycobacterium avium (strain 104): serS, Serine--tRNA ligase (A0Q999; by sequence model)
- Mycobacterium bovis (strain ATCC BAA-935 / AF2122/97): serS, Serine--tRNA ligase (P67562; by sequence model)
- Mycobacterium bovis (strain BCG / Pasteur 1173P2): serS, Serine--tRNA ligase (A1KQG9; by sequence model)
- Mycobacterium bovis (strain BCG / Tokyo 172 / ATCC 35737 / TMC 1019): serS, Serine--tRNA ligase (C1AIU0; by sequence model)
- Mycobacterium leprae (strain Br4923): serS, Serine--tRNA ligase (B8ZTU5; by sequence model)
- Mycobacterium leprae (strain TN): serS, Serine--tRNA ligase (Q9CDC1; by sequence model)
- Mycobacterium marinum (strain ATCC BAA-535 / M): serS, Serine--tRNA ligase (B2HMM1; by sequence model)
- Mycobacterium sp. (strain JLS): serS, Serine--tRNA ligase (A3Q7P6; by sequence model)
- Mycobacterium sp. (strain KMS): serS, Serine--tRNA ligase (A1UN98; by sequence model)
- Mycobacterium sp. (strain MCS): serS, Serine--tRNA ligase (Q1B1V1; by sequence model)
- Mycobacterium tuberculosis (strain ATCC 25177 / H37Ra): serS, Serine--tRNA ligase (A5U9G3; by sequence model)
- Mycobacterium tuberculosis (strain ATCC 25618 / H37Rv): serS, Serine--tRNA ligase (P9WFT7; by sequence model)
- Mycobacterium tuberculosis (strain CDC 1551 / Oshkosh): serS, Serine--tRNA ligase (P9WFT6; by sequence model)
- Mycobacterium ulcerans (strain Agy99): serS, Serine--tRNA ligase (A0PX13; by sequence model)
- Mycobacteroides abscessus (strain ATCC 19977 / DSM 44196 / CCUG 20993 / CIP 104536 / JCM 13569 / NCTC 13031 / TMC 1543 / L948) (Mycobacterium abscessus): serS, Serine--tRNA ligase (B1MEI9; by sequence model)
- Mycolicibacterium paratuberculosis (strain ATCC BAA-968 / K-10) (Mycobacterium paratuberculosis): serS, Serine--tRNA ligase (Q745I8; by sequence model)
- Mycolicibacterium smegmatis (strain ATCC 700084 / mc(2)155) (Mycobacterium smegmatis): serS, Serine--tRNA ligase (A0R638; by sequence model)
- Mycolicibacterium vanbaalenii (strain DSM 7251 / JCM 13017 / BCRC 16820 / KCTC 9966 / NRRL B-24157 / PYR-1) (Mycobacterium vanbaalenii): serS, Serine--tRNA ligase (A1TGX4; by sequence model)
- Mycoplasma capricolum subsp. capricolum (strain California kid / ATCC 27343 / NCTC 10154): serS, Serine--tRNA ligase (Q2SR32; by sequence model)
- Mycoplasma mobile (strain ATCC 43663 / 163K / NCTC 11711) (Mesomycoplasma mobile): serS, Serine--tRNA ligase (Q6KIJ8; by sequence model)
- Mycoplasma mycoides subsp. mycoides SC (strain CCUG 32753 / NCTC 10114 / PG1): serS, Serine--tRNA ligase (Q6MUG5; by sequence model)
- Mycoplasmoides gallisepticum (strain R(low / passage 15 / clone 2)) (Mycoplasma gallisepticum): serS, Serine--tRNA ligase (Q7NAD6; by sequence model)
- Mycoplasmoides genitalium (strain ATCC 33530 / DSM 19775 / NCTC 10195 / G37) (Mycoplasma genitalium): serS, Serine--tRNA ligase (P47251; by sequence model)
- Mycoplasmoides pneumoniae (strain ATCC 29342 / M129 / Subtype 1) (Mycoplasma pneumoniae): serS, Serine--tRNA ligase (P75107; by sequence model)
- Mycoplasmopsis agalactiae (strain NCTC 10123 / CIP 59.7 / PG2) (Mycoplasma agalactiae): serS, Serine--tRNA ligase (A5IXJ4; by sequence model)
- Mycoplasmopsis pulmonis (strain UAB CTIP) (Mycoplasma pulmonis): serS, Serine--tRNA ligase (Q98RH5; by sequence model)
- Myxococcus xanthus (strain DK1622): serS, Serine--tRNA ligase (Q1DAZ4; by sequence model)
- Natranaerobius thermophilus (strain ATCC BAA-1301 / DSM 18059 / JW/NM-WN-LF): serS, Serine--tRNA ligase (B2A2Z8; by sequence model)
- Nautilia profundicola (strain ATCC BAA-1463 / DSM 18972 / AmH): serS, Serine--tRNA ligase (B9L7B0; by sequence model)
- Neisseria gonorrhoeae (strain ATCC 700825 / FA 1090): serS, Serine--tRNA ligase (Q5F752; by sequence model)
- Neisseria gonorrhoeae (strain NCCP11945): serS, Serine--tRNA ligase (B4RN50; by sequence model)
- Neisseria meningitidis serogroup A / serotype 4A (strain DSM 15465 / Z2491): serS, Serine--tRNA ligase (Q9JT77; by sequence model)
- Neisseria meningitidis serogroup B (strain ATCC BAA-335 / MC58): serS, Serine--tRNA ligase (Q9JY95; by sequence model)
- Neisseria meningitidis serogroup C (strain 053442): serS, Serine--tRNA ligase (A9M1Q6; by sequence model)
- Neisseria meningitidis serogroup C / serotype 2a (strain ATCC 700532 / DSM 15464 / FAM18): serS, Serine--tRNA ligase (A1KV93; by sequence model)
- Nitratidesulfovibrio vulgaris (strain ATCC 29579 / DSM 644 / CCUG 34227 / NCIMB 8303 / VKM B-1760 / Hildenborough) (Desulfovibrio vulgaris): serS, Serine--tRNA ligase (Q72FH6; by sequence model)
- Nitratidesulfovibrio vulgaris (strain DP4) (Desulfovibrio vulgaris): serS, Serine--tRNA ligase (A1VH35; by sequence model)
- Nitratidesulfovibrio vulgaris (strain DSM 19637 / Miyazaki F) (Desulfovibrio vulgaris): serS, Serine--tRNA ligase (B8DQP8; by sequence model)
- Nitratiruptor sp. (strain SB155-2): serS, Serine--tRNA ligase (A6Q4S8; by sequence model)
- Nitrobacter hamburgensis (strain DSM 10229 / NCIMB 13809 / X14): serS, Serine--tRNA ligase (Q1QME2; by sequence model)
- Nitrosococcus oceani (strain ATCC 19707 / BCRC 17464 / JCM 30415 / NCIMB 11848 / C-107): serS, Serine--tRNA ligase (Q3JCA2; by sequence model)
- Nitrosomonas europaea (strain ATCC 19718 / CIP 103999 / KCTC 2705 / NBRC 14298): serS, Serine--tRNA ligase (Q820S5; by sequence model)
- Nitrosomonas eutropha (strain DSM 101675 / C91 / Nm57): serS, Serine--tRNA ligase (Q0AJC4; by sequence model)
- Nitrosopumilus maritimus (strain SCM1): serS, Serine--tRNA ligase (A9A4V3; by sequence model)
- Nitrosospira multiformis (strain ATCC 25196 / NCIMB 11849 / C 71): serS, Serine--tRNA ligase (Q2YCN3; by sequence model)
- Nocardia farcinica (strain IFM 10152): serS, Serine--tRNA ligase (Q5Z3K9; by sequence model)
- Nocardioides sp. (strain ATCC BAA-499 / JS614): serS, Serine--tRNA ligase (A1SD34; by sequence model)
- Nostoc punctiforme (strain ATCC 29133 / PCC 73102): serS, Serine--tRNA ligase (B2J6K8; by sequence model)
- Nostoc sp. (strain PCC 7120 / SAG 25.82 / UTEX 2576): serS, Serine--tRNA ligase (Q8YQ59; by sequence model)
- Novosphingobium aromaticivorans (strain ATCC 700278 / DSM 12444 / CCUG 56034 / CIP 105152 / NBRC 16084 / F199): serS, Serine--tRNA ligase (Q2GA28; by sequence model)
- Oceanobacillus iheyensis (strain DSM 14371 / CIP 107618 / JCM 11309 / KCTC 3954 / HTE831): serS, Serine--tRNA ligase (Q8EU77; by sequence model)
- Oenococcus oeni (strain ATCC BAA-331 / PSU-1): serS, Serine--tRNA ligase (Q04GM3; by sequence model)
- Oleidesulfovibrio alaskensis (strain ATCC BAA-1058 / DSM 17464 / G20) (Desulfovibrio alaskensis): serS, Serine--tRNA ligase (Q316Z9; by sequence model)
- Onion yellows phytoplasma (strain OY-M): serS, Serine--tRNA ligase (Q6YRD2; by sequence model)
- Orientia tsutsugamushi (strain Boryong) (Rickettsia tsutsugamushi): serS, Serine--tRNA ligase (A5CDU5; by sequence model)
- Orientia tsutsugamushi (strain Ikeda) (Rickettsia tsutsugamushi): serS, Serine--tRNA ligase (B3CQX9; by sequence model)
- Oryctolagus cuniculus (Rabbit): SARS1, Serine--tRNA ligase, cytoplasmic (P13642; by similarity)
- Paenarthrobacter aurescens (strain TC1): serS, Serine--tRNA ligase (A1R120; by sequence model)
- Paraburkholderia phymatum (strain DSM 17167 / CIP 108236 / LMG 21445 / STM815) (Burkholderia phymatum): serS, Serine--tRNA ligase (B2JEF5; by sequence model)
- Paraburkholderia phytofirmans (strain DSM 17436 / LMG 22146 / PsJN) (Burkholderia phytofirmans): serS, Serine--tRNA ligase (B2T1A6; by sequence model)
- Paraburkholderia xenovorans (strain LB400): serS, Serine--tRNA ligase (Q143D9; by sequence model)
- Paracidovorax citrulli (strain AAC00-1) (Acidovorax citrulli): serS, Serine--tRNA ligase (A1TTM6; by sequence model)
- Paracoccus denitrificans (strain Pd 1222): serS, Serine--tRNA ligase (A1B4S2; by sequence model)
- Paramagnetospirillum magneticum (strain ATCC 700264 / AMB-1) (Magnetospirillum magneticum): serS, Serine--tRNA ligase (Q2W4A0; by sequence model)
- Parasynechococcus marenigrum (strain WH8102): serS, Serine--tRNA ligase (Q7U518; by sequence model)
- Parvibaculum lavamentivorans (strain DS-1 / DSM 13023 / NCIMB 13966): serS, Serine--tRNA ligase (A7HXK4; by sequence model)
- Pasteurella multocida (strain Pm70): serS, Serine--tRNA ligase (P57836; by sequence model)
- Pectobacterium atrosepticum (strain SCRI 1043 / ATCC BAA-672) (Erwinia carotovora subsp. atroseptica): serS, Serine--tRNA ligase (Q6D3V0; by sequence model)
- Pectobacterium carotovorum subsp. carotovorum (strain PC1): serS, Serine--tRNA ligase (C6DF54; by sequence model)
- Pediococcus pentosaceus (strain ATCC 25745 / CCUG 21536 / LMG 10740 / 183-1w): serS, Serine--tRNA ligase (Q03EA5; by sequence model)
- Pelagibacter ubique (strain HTCC1062): serS, Serine--tRNA ligase (Q4FM02; by sequence model)
- Pelobacter propionicus (strain DSM 2379 / NBRC 103807 / OttBd1): serS, Serine--tRNA ligase (A1ALM7; by sequence model)
- Pelodictyon phaeoclathratiforme (strain DSM 5477 / BU-1): serS, Serine--tRNA ligase (B4SF71; by sequence model)
- Pelotomaculum thermopropionicum (strain DSM 13744 / JCM 10971 / SI): serS, Serine--tRNA ligase (A5D6D5; by sequence model)
- Petrotoga mobilis (strain DSM 10674 / SJ95): serS, Serine--tRNA ligase (A9BEX3; by sequence model)
- Phenylobacterium zucineum (strain HLK1): serS, Serine--tRNA ligase (B4RDI1; by sequence model)
- Photobacterium profundum (strain SS9): serS, Serine--tRNA ligase (Q6LT00; by sequence model)
- Photorhabdus laumondii subsp. laumondii (strain DSM 15139 / CIP 105565 / TT01) (Photorhabdus luminescens subsp. laumondii): serS, Serine--tRNA ligase (Q7N6E7; by sequence model)
- Phytoplasma mali (strain AT): serS, Serine--tRNA ligase (B3R0F5; by sequence model)
- Picosynechococcus sp. (strain ATCC 27264 / PCC 7002 / PR-6) (Agmenellum quadruplicatum): serS, Serine--tRNA ligase (B1XJM0; by sequence model)
- Picrophilus torridus (strain ATCC 700027 / DSM 9790 / JCM 10055 / NBRC 100828 / KAW 2/3): serS, Serine--tRNA ligase (Q6KZN5; by sequence model)
- Plasmodium falciparum (isolate 3D7): PF3D7_1216000, Serine--tRNA ligase, cytoplasmic (Q8I5P7; by similarity)
- Polaromonas naphthalenivorans (strain CJ2): serS, Serine--tRNA ligase (A1VSK4; by sequence model)
- Polynucleobacter asymbioticus (strain DSM 18221 / CIP 109841 / QLW-P1DMWA-1) (Polynucleobacter necessarius subsp. asymbioticus): serS, Serine--tRNA ligase (A4SWP6; by sequence model)
- Polynucleobacter necessarius subsp. necessarius (strain STIR1): serS, Serine--tRNA ligase (B1XVE1; by sequence model)
- Pongo abelii (Sumatran orangutan) (Pongo pygmaeus abelii): SARS1, Serine--tRNA ligase, cytoplasmic (Q5R9K9; by similarity)
- Prochlorococcus marinus (strain AS9601): serS, Serine--tRNA ligase (A2BSA4; by sequence model)
- Prochlorococcus marinus (strain MIT 9215): serS, Serine--tRNA ligase (A8G5Y6; by sequence model)
- Prochlorococcus marinus (strain MIT 9301): serS, Serine--tRNA ligase (A3PE37; by sequence model)
- Prochlorococcus marinus (strain MIT 9303): serS, Serine--tRNA ligase (A2C798; by sequence model)
- Prochlorococcus marinus (strain MIT 9313): serS, Serine--tRNA ligase (Q7V608; by sequence model)
- Prochlorococcus marinus (strain MIT 9515): serS, Serine--tRNA ligase (A2BXQ6; by sequence model)
- Prochlorococcus marinus (strain NATL1A): serS, Serine--tRNA ligase (A2C409; by sequence model)
- Prochlorococcus marinus (strain NATL2A): serS, Serine--tRNA ligase (Q46JN0; by sequence model)
- Prochlorococcus marinus (strain SARG / CCMP1375 / SS120): serS, Serine--tRNA ligase (Q7VAZ8; by sequence model)
